pathway: Biosynthesis of vancomycin group antibiotics

ModelSEED model template for mycobacteria. Each reaction is followed by the functional roles that bring it into a model.

O2 + 3,5-Dihydroxyphenylacetyl-CoA <=> CoA + H+ + 3,5-Dihydroxyphenylglyoxylate (rxn04473; conditional)
Pyridoxamine phosphate + 3,5-Dihydroxyphenylglyoxylate <=> Pyridoxal phosphate + 3,5-Dihydroxy-phenylglycine (rxn04483; conditional)
Pyridoxamine phosphate + dTDP 1-ester with (6R)-5,6-dihydro-4-hydroxy-6-methyl-5-oxo-2H-pyran <=> Pyridoxal phosphate + dTDP-3-amino-2,3,6-trideoxy-D-threo-hexopyranos-4-ulose (rxn04480; gapfilling)
S-Adenosyl-L-methionine + dTDP-3-amino-2,3,6-trideoxy-D-threo-hexopyranos-4-ulose <=> S-Adenosyl-homocysteine + H+ + dTDP-3-amino-2,3,6-trideoxy-C-methyl-D-erythro-hexopyranos-4-ulose (rxn04476; gapfilling)
dTDP-3-amino-2,3,6-trideoxy-C-methyl-D-erythro-hexopyranos-4-ulose <=> dTDP-L-4-oxovancosamine (rxn04477; gapfilling)
NADPH + H+ + dTDP-L-4-oxovancosamine <=> NADP + dTDP-L-epivancosamine (rxn04478; gapfilling)
L-Tyrosine + 4-Hydroxybenzoylformate <=> p-hydroxyphenylpyruvate + L-4-Hydroxyphenylglycine (rxn04475; conditional)